argemone oil
Mus musculus, Comparative Toxicogenomics Database, MeSH C030610

Argemone oil results in increased expression of protein:
- Arg1, Il10, Nos2, Ptgs2 (PMID 29655912)
- Ggt1, Gstp1, Trp53 (PMID 15981203)

Argemone oil results in decreased expression of protein:
- Ifng, Il2, Il4, Il6, Nfe2l2, Tnf (PMID 29655912)

Interactions in context:
- [[9,10-Dimethyl-1,2-benzanthracene co-treated with Tetradecanoylphorbol Acetate] co-treated with argemone oil] results in decreased activity of CAT protein (PMID 20691676)
- [9,10-Dimethyl-1,2-benzanthracene co-treated with [Tetradecanoylphorbol Acetate co-treated with argemone oil]] results in decreased activity of CAT protein (PMID 20691676)
- [[9,10-Dimethyl-1,2-benzanthracene co-treated with Tetradecanoylphorbol Acetate] co-treated with argemone oil] results in decreased activity of GSR protein (PMID 20691676)
- [9,10-Dimethyl-1,2-benzanthracene co-treated with [Tetradecanoylphorbol Acetate co-treated with argemone oil]] results in decreased activity of GSR protein (PMID 20691676)
- [[9,10-Dimethyl-1,2-benzanthracene co-treated with Tetradecanoylphorbol Acetate] co-treated with argemone oil] results in decreased activity of HAL protein (PMID 20691676)
- [9,10-Dimethyl-1,2-benzanthracene co-treated with [Tetradecanoylphorbol Acetate co-treated with argemone oil]] results in decreased activity of HAL protein (PMID 20691676)
- [[9,10-Dimethyl-1,2-benzanthracene co-treated with Tetradecanoylphorbol Acetate] co-treated with argemone oil] results in decreased activity of TYR protein (PMID 20691676)
- [9,10-Dimethyl-1,2-benzanthracene co-treated with [Tetradecanoylphorbol Acetate co-treated with argemone oil]] results in decreased activity of TYR protein (PMID 20691676)

Effects on cell and tissue processes:
- argemone oil inhibits the reaction [Lipopolysaccharides results in increased cell population proliferation], in B-Lymphocytes (PMID 29655912)
- argemone oil results in decreased glutathione biosynthetic process, in Spleen (PMID 29655912)
- argemone oil results in increased inflammatory response, in Spleen (PMID 29655912)
- argemone oil results in increased inflammatory response, in Intestines (PMID 29655912)
- argemone oil results in increased lipid catabolic process, in Spleen (PMID 29655912)
- argemone oil results in increased phagocytosis, in Macrophages (PMID 29655912)
- argemone oil results in increased protein oxidation, in Spleen (PMID 29655912)
